11alpha,30-dihydroxy-beta-amyrin (cpd23986) in ModelSEED biochemistry

formula C30H50O3, charge 0, mass 458.0; SMILES CC1(C)C2CC[C@]3(C)C([C@H](O)C=C4C5C[C@@](C)(CO)CC[C@]5(C)CC[C@]43C)[C@@]2(C)CC[C@@H]1O; InChIKey LOBOMSGBFMNHBJ-AQJOBQINSA-N

MetaCyc CPD-13669

Formed in:
- NADPH + O2 + H+ + 30-hydroxy-beta-amyrin => H2O + NADP + 11alpha,30-dihydroxy-beta-amyrin (rxn23101, EC 1.14.13.-)
- O2 + Reduced flavin + 30-hydroxy-beta-amyrin <=> H2O + H+ + Flavin + 11alpha,30-dihydroxy-beta-amyrin (rxn43717)
Consumed in:
- O2 + Reduced flavin + 11alpha,30-dihydroxy-beta-amyrin <=> 2 H2O + H+ + Flavin + 30-hydroxy-11-oxo-beta-amyrin (rxn47393)